OptFlux repository model AraGEM: H2O transporter
Organism: Arabidopsis thaliana
2 reactions.

1. TCM20
   H2O_c [cytosol] <-> H2O_m [mitochondrion]

2. TCX11
   H2O_c [cytosol] <-> H2O_x [peroxisome]